Pathway figure: miR-126 is involved in neurotrophin signaling pathway pathways including IRS1, PI3K and IKB, which their partial diagram collected from  KEGG pathway is demonstrated
Paper: Targetome Analysis Revealed Involvement of MiR-126 in Neurotrophin Signaling Pathway: A Possible Role in Prevention of Glioma Development. Maedeh Rouigari, et al. Cell J. 2018 Summer;20(2):150-156. PMC5893285, F2
Text mining of the figure suggests these Homo sapiens genes: NEB, CA1, BAD, DAO, RAE1, TRAF6, FES, IRS1

Caption: miR-126 is involved in neurotrophin signaling pathway pathways including IRS1, PI3K and IκB, which their partial diagram collected from KEGG pathway is demonstrated. Red stars mark targets of miR-126.
